Olipudase alfa (USAN/INN)
KEGG drug D10820
Also called: Olipudase alfa (genetical recombination) (JAN); Olipudase alfa-rpcp; Xenpozyme (TN)

Properties:
Formula: C2900H4373N783O791S24
Exact mass: 63590.9330
Mol weight: 63631.13
Type: Peptide Enzyme replacement therapy product
Sequence: HPLSPQGHPA RLHRIVPRLR DVFGWGNLTC PICKGLFTAI NLGLKKEPNV ARVGSVAIKL CNLLKIAPPA VCQSIVHLFE DDMVEVWRRS VLSPSEACGL LLGSTCGHWD IFSSWNISLP TVPKPPPKPP SPPAPGAPVS RILFLTDLHW DHDYLEGTDP DCADPLCCRR GSGLPPASRP GAGYWGEYSK CDLPLRTLES LLSGLGPAGP FDMVYWTGDI PAHDVWHQTR QDQLRALTTV TALVRKFLGP VPVYPAVGNH ESTPVNSFPP PFIEGNHSSR WLYEAMAKAW EPWLPAEALR TLRIGGFYAL SPYPGLRLIS LNMNFCSREN FWLLINSTDP AGQLQWLVGE LQAAEDRGDK VHIIGHIPPG HCLKSWSWNY YRIVARYENT LAAQFFGHTH VDEFEVFYDE ETLSRPLAVA FLAPSATTYI GLNPGYRVYQ IDGNYSGSSH VVLDHETYIL NLTQANIPGA IPHWQLLYRA RETYGLPNTL PTAWHNLVYR MRGDMQLFQT FWFLYHKGHP PSEPCGTPCR LATLCAQLSA RADSPALCRH LMPDGSLPEA QSLWPRPLFC (Disulfide bridge: 43-119, 46-111, 74-85, 175-180, 181-204, 339-385, 538-542, 548-561)

Efficacy:
Lysosomal storage disease treatment, Enzyme replacement (acid sphingomyelinase)

Diseases:
Acid sphingomyelinase deficiency

Targets:
SMPD1* [HSA_VAR:6609v1]

Pathways of the targets:
Sphingolipid metabolism (hsa00600)
Sphingolipid signaling pathway (hsa04071)
Lysosome (hsa04142)

Networks:
Sphingolipid degradation (nt06014)

Classification:
Anatomical Therapeutic Chemical (ATC) classification > A ALIMENTARY TRACT AND METABOLISM > A16 OTHER ALIMENTARY TRACT AND METABOLISM PRODUCTS > A16A OTHER ALIMENTARY TRACT AND METABOLISM PRODUCTS > A16AB Enzymes > A16AB25 Olipudase alfa
USP drug classification > Genetic, Enzyme, or Protein Disorder: Replacement, Modifiers, Treatment > Olipudase Alfa
Therapeutic category of drugs in Japan > 3  Agents affecting metabolism > 39  Other agents affecting metabolism > 395  Enzyme preparations > 3959  Others
Target-based classification of drugs > Enzymes > Hydrolases (EC3) > Phosphodiesterases > SMPD1* [HSA_VAR:6609v1]
New drug approvals in the USA [br08319.html] > New molecular entities and new therapeutic biological products
New drug approvals in Japan [br08318.html] > Drugs with new active ingredients
New drug approvals in the USA, Europe and Japan [br08328.html] > Approval dates by FDA, EMA and PMDA
Pharmacogenomic biomarkers [br08341.html] > Germline mutations in genetic disorder treatments

Comment:
Treatment of Niemann-Pick disease type A/B
Therapeutic category: 3959
ATC code: A16AB25
Product: D10820<JP/US>

Cross-references:
CAS: 927883-84-9
PubChem: 319902620
